MNXR206043: reaction in the MetaNetX namespace

Reaction: (alpha-D-Mannosyl)4-beta-D-mannosyl-diacetylchitobiosyldiphosphodolichol, human uterine homolog (MNXM1560675) [side 1] = (alpha-D-Mannosyl)4-beta-D-mannosyl-diacetylchitobiosyldiphosphodolichol, human uterine homolog (MNXM1560675) [side 2]
Mass and charge balanced. Transport between compartments.

The same reaction in each source database:
- VMH M4MPDOL_Uter: (alpha-D-Mannosyl)4-beta-D-mannosyl-diacetylchitobiosyldiphosphodolichol, human uterine homolog [cytosol] => (alpha-D-Mannosyl)4-beta-D-mannosyl-diacetylchitobiosyldiphosphodolichol, human uterine homolog [endoplasmic reticulum]
